tRNA modification GTPase MnmE (gene MNME, UniProt Q8CX13, HMDBP13556)

Organism: Streptococcus agalactiae 2603V/R
EC: 3.6.-.-
Specific function: Exhibits a very high intrinsic GTPase hydrolysis rate. Involved in the addition of a carboxymethylaminomethyl (cmnm) group at the wobble position (U34) of certain tRNAs, forming tRNA-cmnm(5)s(2)U34.
Domains: MMR_HSR1 (PF01926), TrmE_N (PF10396), MnmE_helical (PF12631)

Associated metabolites
Formyltetrahydrofolate

Gene Ontology
Biological process: tRNA modification
Cellular component: cytoplasm
Molecular function: metal ion binding; GTPase activity; GTP binding

References
PMID 12200547